2-methoxy-6-(all-trans-heptaprenyl)phenol (cpd25875) in ModelSEED biochemistry

formula C42H64O2, charge 0, mass 600.0; SMILES COc1cccc(C/C=C(\C)CC/C=C(\C)CC/C=C(\C)CC/C=C(\C)CC/C=C(\C)CC/C=C(\C)CCC=C(C)C)c1O; InChIKey YWVPPRXIDDCHCQ-CUHBLUQCSA-N

Synonyms: 2-[(2E,6E,10E,14E,18E,22E)-3,7,11,15,19,23,27-heptamethyloctacosa-2,6,10,14,18,22,26-heptaen-1-yl]-6-methoxyphenol

MetaCyc CPD-9857; ChEBI 84521

Formed in:
- S-Adenosyl-L-methionine + 2-heptaprenyl-6-hydroxyphenol <=> S-Adenosyl-homocysteine + H+ + 2-methoxy-6-(all-trans-heptaprenyl)phenol (rxn22481, EC 2.1.1.222)
- H+ + 3-(3,7,11,15,19,23-heptamethyltetracosa-2,6,10,14,18,22-hexaenyl) -4-hydroxy-5-methoxy-benzoic acid => CO2 + 2-methoxy-6-(all-trans-heptaprenyl)phenol (rxn25483, EC 4.1.1.-)
Consumed in:
- NADPH + O2 + H+ + 2-methoxy-6-(all-trans-heptaprenyl)phenol => H2O + NADP + 2-methoxy-6-all trans-heptaprenyl-2-methoxy-1,4-benzoquinol (rxn25459, EC 1.14.13.-)